EC 4.1.2.13: fructose-bisphosphate aldolase (BRENDA) (part 8 of 9)
Reaction: D-fructose 1,6-bisphosphate = glycerone phosphate + D-glyceraldehyde 3-phosphate

Boucher, L.E.; Bosch, J. Structure of Toxoplasma gondii fructose-1,6-bisphosphate aldolase (2014), Acta Crystallogr. Sect. F, 70, 1186-1192 .
Organisms: Toxoplasma gondii, Toxoplasma gondii ATCC 50861
Protein: B9PW35 [Toxoplasma gondii, Toxoplasma gondii ATCC 50861]
Natural substrates and products: D-fructose 1,6-bisphosphate -> glycerone phosphate + D-glyceraldehyde 3-phosphate [Toxoplasma gondii, Toxoplasma gondii ATCC 50861]
Function: physiological function (during invasion of the apicomplexan parasite Toxoplasma gondii into host cells, the enzyme serves in the role of a structural bridging protein, as opposed to its normal enzymatic role in the glycolysis pathway) [Toxoplasma gondii]
Crystal structure: crystallized in the presence of glycerol and PEG 4000 at 4°C, producing crystals that are cryoprotected with a cryosolution containing reservoir and glycerol at a final concentration of 35% (v/v) before flash-cooling in liquid nitrogen. Crystallized in space group P22(1)2(1), with the biologically relevant tetramer in the asymmetric unit, and the structure has been determined via molecular replacement to a resolution of 2.0 A [Toxoplasma gondii]; sitting drop vapor diffusion method, using 0.1 M MOPS/HEPES-Na pH 7.9, 0.02 M sodium formate, 0.02 M ammonium acetate, 0.02 M trisodium citrate, 0.02 M sodium potassium L-tartrate, 0.02 M sodium oxamate, 0.02 M ammonium acetate, 12.5% (v/v) glycerol, 25% (w/v) PEG 4000 [Toxoplasma gondii]
Cloning: expressed in Escherichia coli BL21(DE3) cells [Toxoplasma gondii]
Purification: Co-TALON column chromatography and Superdex 200 gel filtration [Toxoplasma gondii]
Names used: fructose-1,6-bisphosphate aldolase [Toxoplasma gondii]

Zhang, L.; Guo, Z.; Huang, J.; Liu, M.; Wang, Y.; Ji, C. Expression, purification, crystallization and preliminary X-ray crystallographic analysis of fructose-1,6-bisphosphate aldolase from Escherichia coli (2014), Acta Crystallogr. Sect. F, 70, 1376-1379 .
Organisms: Escherichia coli
Natural substrates and products: D-fructose 1,6-bisphosphate <=> glycerone phosphate + D-glyceraldehyde 3-phosphate
Subunits: x * 40000, SDS-PAGE
Temperature optimum: 57 °C
Thermal stability: 55-70 °C (the enzyme retains almost 100% activity after incubation at 55°C for 12 h, while enzyme activity is about 10% after incubation at 70°C for 12)
Crystal structure: sitting drop vapor diffusion method, using 0.1 M Tris pH 9.0, 10% (w/v) polyethylene glycol 8000
Purification: HisTrap column chromatography and Superdex 75 gel filtration
Names used: FbaB; FBPA I; fructose-1,6-bisphosphate aldolase

Shams, F.; Oldfield, N.J.; Wooldridge, K.G.; Turner, D.P. Fructose-1,6-bisphosphate aldolase (FBA)-a conserved glycolytic enzyme with virulence functions in bacteria 'ill met by moonlight (2014), Biochem. Soc. Trans., 42, 1792-1795 .
Organisms: Mycobacterium tuberculosis, Neisseria meningitidis, Streptococcus pneumoniae, Streptococcus pneumoniae WU2, Streptococcus suis, Streptococcus suis SS9
Natural substrates and products: D-fructose 1,6-bisphosphate -> glycerone phosphate + D-glyceraldehyde 3-phosphate [Neisseria meningitidis, Mycobacterium tuberculosis, Streptococcus suis, Streptococcus suis SS9]
Function: metabolism (the enzyme is involved in the Embden-Meyerhof-Parnas glycolytic pathway and in gluconeogenesis) [Mycobacterium tuberculosis, Streptococcus suis]; physiological function (the enzyme is required for optimal adhesion to human cells) [Neisseria meningitidis]; physiological function (conserved glycolytic enzyme with virulence functions in bacteria. It is involved in the Embden-Meyerhof-Parnas (EMP) glycolytic pathway and in gluconeogenesis. Additional it functions beyond its housekeeping role in central metabolism. Fructose-1,6-bisphosphate aldolase is immunogenic in Streptococcus suis SS9) [Streptococcus suis]; physiological function (conserved glycolytic enzyme with virulence functions in bacteria. It is involved in the Embden-Meyerhof-Parnas (EMP) glycolytic pathway and in gluconeogenesis. Additional it functions beyond its housekeeping role in central metabolism. The enzyme from Mycobacterium tuberculosis binds human plasminogen) [Mycobacterium tuberculosis]; physiological function (conserved glycolytic enzyme with virulence functions in bacteria. It is involved in the Embden-Meyerhof-Parnas (EMP) glycolytic pathway and in gluconeogenesis. Additional it functions beyond its housekeeping role in central metabolism. The enzyme from Neisseria meningitidis is dispensable for survival of, but required for optimal adhesion to human cells) [Neisseria meningitidis]; physiological function (conserved glycolytic enzyme with virulence functions in bacteria. It is involved in the Embden-Meyerhof-Parnas (EMP) glycolytic pathway and in gluconeogenesis. Additional it functions beyond its housekeeping role in central metabolism. The Pneumococcal enzyme is an immunogenic adhesin which binds Flamingo cadherin receptor) [Streptococcus pneumoniae]
Localisation: cell surface [Streptococcus suis]; cytoplasm [Neisseria meningitidis, Mycobacterium tuberculosis]
Names used: FBA [Neisseria meningitidis, Streptococcus pneumoniae, Mycobacterium tuberculosis, Streptococcus suis]; fructose-1,6-bisphosphate aldolase [Neisseria meningitidis, Streptococcus pneumoniae, Mycobacterium tuberculosis, Streptococcus suis]

Capodagli, G.C.; Lee, S.A.; Boehm, K.J.; Brady, K.M.; Pegan, S.D. Structural and functional characterization of methicillin-resistant Staphylococcus aureus's class IIb fructose 1,6-bisphosphate aldolase (2014), Biochemistry, 53, 7604-7614 .
Organisms: Staphylococcus aureus, Staphylococcus aureus COL
Protein: fba (Q5HE75) [Staphylococcus aureus, Staphylococcus aureus COL]
Natural substrates and products: D-fructose 1,6-bisphosphate -> glycerone phosphate + D-glyceraldehyde 3-phosphate [Staphylococcus aureus, Staphylococcus aureus COL]
Substrates and products: D-fructose 1,6-bisphosphate <=> glycerone phosphate + D-glyceraldehyde 3-phosphate [Staphylococcus aureus, Staphylococcus aureus COL]; Glycerone phosphate + D-glyceraldehyde 3-phosphate -> D-Fructose 1,6-bisphosphate [Staphylococcus aureus, Staphylococcus aureus COL]
Metals and ions: Zn2+ (contains zinc) [Staphylococcus aureus]
Inhibitors (-): 8-hydroxyquinoline-2-carboxylic acid (mixed type inhibitor) [Staphylococcus aureus]; citrate [Staphylococcus aureus]
Ki: 0.096 mM for 8-hydroxyquinoline-2-carboxylic acid (pH 7.8, temperature not specified in the publication) [Staphylococcus aureus]; 0.096 mM for 8-hydroxyquinoline-2-carboxylic acid (at pH 7.8 and 25°C) [Staphylococcus aureus]
IC50: 0.0569 mM for citrate (at pH 7.8 and 25°C) [Staphylococcus aureus]; 0.227 mM for 8-hydroxyquinoline-2-carboxylic acid (at pH 7.8 and 25°C) [Staphylococcus aureus]
KM: 0.239 mM for D-fructose 1,6-bisphosphate (pH 7.8, temperature not specified in the publication) [Staphylococcus aureus]; 0.239 mM for D-fructose 1,6-bisphosphate (at pH 7.8 and 25°C) [Staphylococcus aureus]
kcat: 1.16 s-1 for D-fructose 1,6-bisphosphate (at pH 7.8 and 25°C) [Staphylococcus aureus]; 1.16 s-1 for D-fructose 1,6-bisphosphate (pH 7.8, temperature not specified in the publication) [Staphylococcus aureus]
Crystal structure: hanging drop vapor diffusion at 20°C. The final crystal condition is comprised of 1.6 M ammonium citrate pH 7.5 and is optimized with 3 M NDSB 195, yielding a 2.1 A data set in a P2(1)2(1)2 space group [Staphylococcus aureus]; hanging drop vapor diffusion method, using 1.6 M ammonium citrate (pH 7.5) [Staphylococcus aureus]
Cloning: expressed in Escherichia coli BL21 cells [Staphylococcus aureus]; expression in Escherichia coli BL21 [Staphylococcus aureus]
Purification: Ni-NTA column chromatography and Superdex 200 gel filtration [Staphylococcus aureus]
Names used: class IIb fructose 1,6-bisphosphate aldolase [Staphylococcus aureus]; FBA [Staphylococcus aureus]

Tittmann, K. Sweet siblings with different faces the mechanisms of FBP and F6P aldolase, transaldolase, transketolase and phosphoketolase revisited in light of recent structural data (2014), Bioorg. Chem., 57, 263-280 .
Organisms: Thermoproteus tenax
Natural substrates and products: D-fructose 1,6-bisphosphate <=> glycerone phosphate + D-glyceraldehyde 3-phosphate
Names used: FBP aldolase; fructose-1,6-bisphosphate aldolase

Chaves, E.G.; Weber, S.S.; Bao, S.N.; Pereira, L.A.; Bailao, A.M.; Borges, C.L.; Soares, C.M. Analysis of Paracoccidioides secreted proteins reveals fructose 1,6-bisphosphate aldolase as a plasminogen-binding protein (2015), BMC Microbiol., 15, 53 .
Organisms: Paracoccidioides lutzii, Paracoccidioides lutzii ATCC MYA-826, Paracoccidioides lutzii Pb01
Protein: FBA1 (Q96UH7) [Paracoccidioides lutzii, Paracoccidioides lutzii ATCC MYA-826, Paracoccidioides lutzii Pb01]
Natural substrates and products: D-fructose 1,6-bisphosphate -> glycerone phosphate + D-glyceraldehyde 3-phosphate [Paracoccidioides lutzii, Paracoccidioides lutzii Pb01, Paracoccidioides lutzii ATCC MYA-826]
Substrates and products: the enzyme is a plasminogen-binding protein [Paracoccidioides lutzii, Paracoccidioides lutzii Pb01, Paracoccidioides lutzii ATCC MYA-826]
Function: physiological function (possible participation of the enzyme in the processes of cell adhesion and tissue invasion/dissemination of Paracoccidioides) [Paracoccidioides lutzii]
Localisation: cytoplasm [Paracoccidioides lutzii]
Subunits: x * 40000, SDS-PAGE [Paracoccidioides lutzii]; x * 39720, calculated from amino acid sequence [Paracoccidioides lutzii]
pI: 6.1 (calculated from amino acid sequence) [Paracoccidioides lutzii]
Cloning: expressed in Escherichia coli [Paracoccidioides lutzii]
Purification: glutathione Sepharose column chromatography [Paracoccidioides lutzii]
Names used: FBA [Paracoccidioides lutzii]; Fructose 1,6-bisphosphate aldolase [Paracoccidioides lutzii]

Roslan, H.; Hossain, M.; Gerunsin, J. Molecular and 3d-structural characterization of fructose-1,6-bisphosphate aldolase derived from Metroxylon sagu (2017), Braz. Arch. Biol. Technol., 60, e17160108 .
Organisms: Metroxylon sagu
Protein: sago palm
Natural substrates and products: D-fructose 1,6-bisphosphate -> glycerone phosphate + D-glyceraldehyde 3-phosphate
Substrates and products: D-fructose 1,6-bisphosphate <=> glycerone phosphate + D-glyceraldehyde 3-phosphate; Glycerone phosphate + D-glyceraldehyde 3-phosphate -> D-Fructose 1,6-bisphosphate
Function: physiological function (overproduction of the recombinant enzyme (msFBAld) in Escherichia coli results in increased tolerance towards salinity); physiological function (the enzyme plays vital role in glycolysis and gluconeogenesis)
Localisation: chloroplast
Source tissue: leaf
Subunits: homotetramer (4 * 39000, SDS-PAGE); homotetramer (4 * 39140, calculated from amino acid sequence); tetramer (the modeled structure is a homotetramer containing an alpha/beta-TIM-barrel at the center)
Molecular weight: 39000 Da (non-denaturing SDS-PAGE); 160000 Da (gel filtration)
pI: 6.5 (calculated from amino acid sequence)
Cloning: expressed in Escherichia coli BL21(DE3) cells; expression in Escherichia coli BL21 (DE3)
Purification: Ni-NTA column chromatography
Names used: FBAld; Fructose 1,6-bisphosphate aldolase; fructose-1,6-bisphosphate aldolase

Roldan, R.; Sanchez-Moreno, I.; Scheidt, T.; Helaine, V.; Lemaire, M.; Parella, T.; Clapes, P.; Fessner, W.D.; Guerard-Helaine, C. Breaking the dogma of aldolase specificity simple aliphatic ketones and aldehydes are nucleophiles for fructose-6-phosphate aldolase (2017), Chemistry, 23, 5005-5009 .
Organisms: Escherichia coli
Protein: fbaA (P0AB71)
Natural substrates and products: D-fructose 6-phosphate <=> D-glyceraldehyde 3-phosphate + dihydroxypropanone
Substrates and products: L-glyceraldehyde 3-phosphate + butanone -> (2S,3S)-2,3-dihydroxy-5-oxoheptyl phosphate; L-glyceraldehyde 3-phosphate + cyclopentane -> (2S,3S)-2,3-dihydroxy-3-(2-oxocyclopentyl)propylphosphate; L-glyceraldehyde 3-phosphate + ethanol -> 2-deoxy-5-O-phosphono-L-threo-pentose; L-glyceraldehyde 3-phosphate + propanone -> 1,3-dideoxy-6-O-phosphono-L-threo-hex-2-ulose
Variants: K85M (inactive)
Names used: D-fructose-6-phosphate aldolase; FSA

Aziz, I.; Rashid, N.; Ashraf, R.; Bashir, Q.; Imanaka, T.; Akhtar, M. Pcal_0111, a highly thermostable bifunctional fructose-1,6-bisphosphate aldolase/phosphatase from Pyrobaculum calidifontis (2017), Extremophiles, 21, 513-521 .
Organisms: Pyrobaculum calidifontis, Pyrobaculum calidifontis JCM 11548, Pyrobaculum calidifontis JGM 11548, Pyrobaculum calidifontis VA1
Protein: fbp (A3MSD2) [Pyrobaculum calidifontis, Pyrobaculum calidifontis JCM 11548, Pyrobaculum calidifontis JGM 11548, Pyrobaculum calidifontis VA1]
Natural substrates and products: D-fructose 1,6-bisphosphate -> glycerone phosphate + D-glyceraldehyde 3-phosphate [Pyrobaculum calidifontis, Pyrobaculum calidifontis JCM 11548, Pyrobaculum calidifontis VA1, Pyrobaculum calidifontis JGM 11548]; D-fructose 1,6-bisphosphate + H2O -> glycerone phosphate + D-glyceraldehyde 3-phosphate [Pyrobaculum calidifontis, Pyrobaculum calidifontis JCM 11548, Pyrobaculum calidifontis VA1, Pyrobaculum calidifontis JGM 11548]
Substrates and products: D-fructose 1,6-bisphosphate -> glycerone phosphate + D-glyceraldehyde 3-phosphate (100% activity) [Pyrobaculum calidifontis, Pyrobaculum calidifontis JCM 11548, Pyrobaculum calidifontis VA1, Pyrobaculum calidifontis JGM 11548]; D-fructose 1,6-bisphosphate + H2O -> glycerone phosphate + D-glyceraldehyde 3-phosphate (preferred substrate) [Pyrobaculum calidifontis, Pyrobaculum calidifontis JCM 11548, Pyrobaculum calidifontis VA1, Pyrobaculum calidifontis JGM 11548]; purified recombinant Pcal_0111 catalyzes both phosphatase and aldolase reactions with specific activity values of 4 U and 1.3 U, respectively. Although the enzyme can utilize several substrates for dephosphorylation, no phosphatase activity is detected with AMP, UTP, NADP, glucose 6-phosphate, ribose 5-phosphate, riboflavin 5-monophosphate, and pyridoxal 5-phosphate. Varying amounts of phosphatase activity are found when ATP, GTP, ADP, CTP, glyceraldehyde 3-phosphate, fructose 6-phosphate, fructose 1,6-bisphosphate, and phosphoribosyl diphosphate are used as substrates. Substrate binding residues include Tyr229, Lys232, and Tyr358 [Pyrobaculum calidifontis, Pyrobaculum calidifontis JCM 11548, Pyrobaculum calidifontis VA1, Pyrobaculum calidifontis JGM 11548]
Metals and ions: Mg2+ (activates) [Pyrobaculum calidifontis]; Mn2+ (activates) [Pyrobaculum calidifontis]; residues involved in metal binding include Asp11, His18, Asp52, Asp53, Gln95, Asp132, Asp233, and Glu357 [Pyrobaculum calidifontis]
Inhibitors (-): ADP [Pyrobaculum calidifontis]; ATP [Pyrobaculum calidifontis]; the enzyme does not show any inhibition in the presence of 10 mM AMP [Pyrobaculum calidifontis]; Sodium borohydride (incubation with sodium borohydride in the presence of substrate results more than 80% of decrease in aldolase activity; more than 80% of decrease in aldolase activity in the presence of substrate. Negligible decrease in aldolase activity when Pcal_0111 and sodium borohydride are incubated in the absence of the substrate; results in more than 80% of decrease in aldolase activity of Pcal_0111 in the presence of substrate, also a negligible decrease in aldolase activity is observed when Pcal_0111 and sodium borohydride are incubated in the absence of the substrate) [Pyrobaculum calidifontis]
IC50: 0.75 mM for ATP (at pH 6.0 and 25°C) [Pyrobaculum calidifontis]
KM: Michaelis-Menten kinetics, from Arrhenius plots, activation energies for phosphatase and aldolase reactions are calculated 46.5 and 75.62 kJ/mol, respectively [Pyrobaculum calidifontis]; 0.821 mM for D-fructose 1,6-bisphosphate (pH 8.0, 25°C) [Pyrobaculum calidifontis]; 0.822 mM for D-fructose 1,6-bisphosphate (at pH 6.0 and 25°C) [Pyrobaculum calidifontis]; 0.822 mM for D-fructose 1,6-bisphosphate (recombinant enzyme, pH 8.0, 55°C) [Pyrobaculum calidifontis]
Specific activity: 1.3 µmol/min/mg (pH 8.0, 25°C) [Pyrobaculum calidifontis]; 1.32 µmol/min/mg (purified recombinant enzyme, substrate D-fructose 1,6-bisphosphate, pH 8.0, 55°C) [Pyrobaculum calidifontis]
Function: evolution (the archaeal enzyme belongs to the class V of fructose-1,6-bisphosphatases. Gene expression of class V FBPase is regulated at the transcription level. The substrate binding residues, including Tyr229, Lys232, and Tyr358, and the residues involved in metal binding, including Asp11, His18, Asp52, Asp53, Gln95, Asp132, Asp233, and Glu357 are completely conserved in all the archaeal FBPases) [Pyrobaculum calidifontis]; the active site of enzyme Pcal_0111 contains a lysine residue which makes Schiff base with carbonyl group of the substrate [Pyrobaculum calidifontis]
Source tissue: the facultative aerobe that grows optimally at 90-95°C [Pyrobaculum calidifontis]
Subunits: x * 44000, SDS-PAGE [Pyrobaculum calidifontis]; x * 44513, calculated from amino acid sequence [Pyrobaculum calidifontis]; x * 44513, sequence calculation [Pyrobaculum calidifontis]
Molecular weight: 44513 Da (calculated from sequence) [Pyrobaculum calidifontis]
pH optimum: 8 [Pyrobaculum calidifontis]
Temperature optimum: 80 °C (the enzyme denatures in the presence of ATP) [Pyrobaculum calidifontis]; 90 °C [Pyrobaculum calidifontis]; 90 °C (fructose 1,6-bisphosphate aldolase) [Pyrobaculum calidifontis]; 90 °C (difference in optimal temperature of aldolase and phosphatase activity of the enzyme could be due to difference in heat stabilities of the substrates) [Pyrobaculum calidifontis]; 100 °C (difference in optimal temperature of aldolase and phosphatase activity of the enzyme could be due to difference in heat stabilities of the substrates) [Pyrobaculum calidifontis]
pI: 6.16 (sequence calculation) [Pyrobaculum calidifontis]; 6.16 (calculated from sequence) [Pyrobaculum calidifontis]; 6.2 (calculated from amino acid sequence) [Pyrobaculum calidifontis]
Thermal stability: 80 °C (purified recombinant enzyme, 24 h, completely stable) [Pyrobaculum calidifontis]; 80 °C (no significant change in activity even after 24 h. The enzyme denatures in the presence of ATP) [Pyrobaculum calidifontis]; 90-100 °C (purified recombinant enzyme, half-life is 120 min, no significant change in the circular dichroism spectra of the protein up to 90°C) [Pyrobaculum calidifontis]; 100 °C (half-life: 120 min) [Pyrobaculum calidifontis]; 100 °C (recombinant enzyme is highly stable with a half-life of 120 min at 100°C) [Pyrobaculum calidifontis]
Cloning: expressed in Escherichia coli BL21-CodonPlus(DE3)-RIL cells [Pyrobaculum calidifontis]; expression in Escherichia coli [Pyrobaculum calidifontis]; gene Pcal_0111, sequence comparisons, recombinant expression of mostly soluble enzyme in Escherichia coli strain BL21-CodonPlus(DE3)-RIL [Pyrobaculum calidifontis]
Purification: Ni-NTA column chromatography [Pyrobaculum calidifontis]; recombinant enzyme from Escherichia coli strain BL21-CodonPlus(DE3)-RIL by heat treatment at 80°C for 25 min, nickel affinity chromatography, and dialysis [Pyrobaculum calidifontis]
Names used: bifunctional fructose-1,6-bisphosphate aldolase/phosphatase [Pyrobaculum calidifontis]; fructose 1,6-bisphosphatase/aldolase [Pyrobaculum calidifontis]; fructose-1,6-bisphosphate aldolase/phosphatase [Pyrobaculum calidifontis]; cf. EC 3.1.3.11 [Pyrobaculum calidifontis]; Pcal_0111 [Pyrobaculum calidifontis]; Pcal_0111 (bifunctional fructose-1,6-bisphosphate aldolase/phosphatase) [Pyrobaculum calidifontis]

Sun, Z.; Shen, B.; Wu, H.; Zhou, X.; Wang, Q.; Xiao, J.; Zhang, Y. The secreted fructose 1,6-bisphosphate aldolase as a broad spectrum vaccine candidate against pathogenic bacteria in aquaculture (2015), Fish Shellfish Immunol., 46, 638-647 .
Organisms: Aeromonas hydrophila, Aeromonas hydrophila ATCC 7699, Aeromonas hydrophila ATCC7699, Vibrio harveyi, Vibrio harveyi ATCC BAA-1116, Edwardsiella tarda, Edwardsiella tarda EIB202, Vibrio anguillarum, Vibrio anguillarum MVM425, Vibrio alginolyticus, Vibrio alginolyticus 12G01, Vibrio campbellii, Vibrio campbellii ATCC BAA-1116
Protein: fbaA (A0KGD4) [Aeromonas hydrophila, Aeromonas hydrophila ATCC 7699]; D0ZEE4 [Edwardsiella tarda, Edwardsiella tarda EIB202, Vibrio anguillarum, Vibrio anguillarum MVM425]; A7MTQ6 [Vibrio alginolyticus, Vibrio alginolyticus 12G01, Vibrio campbellii, Vibrio campbellii ATCC BAA-1116]
Natural substrates and products: D-fructose 1,6-bisphosphate -> glycerone phosphate + D-glyceraldehyde 3-phosphate [Vibrio harveyi, Aeromonas hydrophila, Vibrio alginolyticus, Vibrio anguillarum, Edwardsiella tarda, Vibrio harveyi ATCC BAA-1116, Vibrio anguillarum MVM425, Edwardsiella tarda EIB202, Vibrio alginolyticus 12G01, Aeromonas hydrophila ATCC7699]
Function: evolution (the fact that fructose 1,6-bisphosphate aldolase of prokaryotes has little homology with the fructose 1,6-bisphosphate aldolase of eukaryotes provides an advantage for vaccine development) [Edwardsiella tarda, Vibrio anguillarum, Aeromonas hydrophila, Vibrio campbellii, Vibrio alginolyticus]; physiological function (conserved enzyme in the glycolytic pathway. The enzyme also has protection efficacy) [Edwardsiella tarda, Vibrio anguillarum, Aeromonas hydrophila, Vibrio campbellii, Vibrio alginolyticus]
Localisation: extracellular [Edwardsiella tarda, Vibrio anguillarum, Aeromonas hydrophila, Vibrio campbellii, Vibrio alginolyticus]; membrane [Edwardsiella tarda, Vibrio anguillarum, Aeromonas hydrophila, Vibrio campbellii, Vibrio alginolyticus]; periplasm [Edwardsiella tarda, Vibrio anguillarum, Aeromonas hydrophila, Vibrio campbellii, Vibrio alginolyticus]
Cloning: expressed in Escherichia coli BL21(DE3) cells [Vibrio harveyi, Aeromonas hydrophila, Vibrio alginolyticus, Vibrio anguillarum, Edwardsiella tarda]; expression in Escherichia coli [Edwardsiella tarda, Vibrio anguillarum, Aeromonas hydrophila, Vibrio campbellii, Vibrio alginolyticus]
Purification: Ni-NTA column chromatography [Vibrio harveyi, Aeromonas hydrophila, Vibrio alginolyticus, Vibrio anguillarum, Edwardsiella tarda]
Application: agriculture (the enzyme can be utilized as a broad-spectrum vaccine against various pathogenic bacteria of aquaculture in the future) [Edwardsiella tarda, Vibrio anguillarum, Aeromonas hydrophila, Vibrio campbellii, Vibrio alginolyticus]; drug development (the enzyme can be utilized as a broad-spectrum vaccine against various pathogenic bacteria of aquaculture in the future) [Edwardsiella tarda, Vibrio anguillarum, Aeromonas hydrophila, Vibrio campbellii, Vibrio alginolyticus]; medicine (the enzyme can be utilized as a broad-spectrum vaccine against various pathogenic bacteria of aquaculture) [Vibrio harveyi, Aeromonas hydrophila, Vibrio alginolyticus, Vibrio anguillarum, Edwardsiella tarda]
Names used: FBA [Vibrio harveyi, Aeromonas hydrophila, Vibrio alginolyticus, Vibrio anguillarum, Edwardsiella tarda, Vibrio campbellii]; Fructose 1,6-bisphosphate aldolase [Vibrio harveyi, Aeromonas hydrophila, Vibrio alginolyticus, Vibrio anguillarum, Edwardsiella tarda, Vibrio campbellii]

Elhaik Goldman, S.; Dotan, S.; Talias, A.; Lilo, A.; Azriel, S.; Malka, I.; Portnoi, M.; Ohayon, A.; Kafka, D.; Ellis, R.; Elkabets, M.; Porgador, A.; Levin, D.; Azhari, R.; Swiatlo, E.; Ling, E.; Feldman, G.; Tal, M.; Dagan, R.; Mizrachi Nebenzahl, Y. Streptococcus pneumoniae fructose-1,6-bisphosphate aldolase, a protein vaccine candidate, elicits Th1/Th2/Th17-type cytokine responses in mice (2016), Int. J. Mol. Med., 37, 1127-1138 .
Organisms: Streptococcus pneumoniae, Streptococcus pneumoniae WU2, Streptococcus pneumoniae serotype 3, Streptococcus pneumoniae serotype 3 WU2
Protein: serotype 3 [Streptococcus pneumoniae, Streptococcus pneumoniae WU2]
Natural substrates and products: D-fructose 1,6-bisphosphate -> glycerone phosphate + D-glyceraldehyde 3-phosphate [Streptococcus pneumoniae, Streptococcus pneumoniae WU2]
Localisation: cell surface [Streptococcus pneumoniae]
Cloning: expressed in Escherichia coli BL21(DE3) cells [Streptococcus pneumoniae]
Purification: anion-exchange column chromatography and gel filtration [Streptococcus pneumoniae]
Application: drug development (Streptococcus pneumoniae fructose-1,6-bisphosphate aldolase is a protein vaccine candidate, elicits Th1/Th2/Th17-type cytokine responses in mice) [Streptococcus pneumoniae serotype 3]
Names used: FBA [Streptococcus pneumoniae]; fructose-1,6-bisphosphate aldolase [Streptococcus pneumoniae, Streptococcus pneumoniae serotype 3]

Kawai, K.; Uemura, M.; Munakata, K.; Takahashi, H.; Haraguchi, N.; Nishimura, J.; Hata, T.; Matsuda, C.; Ikenaga, M.; Murata, K.; Mizushima, T.; Yamamoto, H.; Doki, Y.; Mori, M. Fructose-bisphosphate aldolase A is a key regulator of hypoxic adaptation in colorectal cancer cells and involved in treatment resistance and poor prognosis (2017), Int. J. Oncol., 50, 525-534 .
Organisms: Homo sapiens
Protein: ALDOA (P04075)
Natural substrates and products: D-fructose 1,6-bisphosphate -> glycerone phosphate + D-glyceraldehyde 3-phosphate
Function: malfunction (enzyme knockdown stops cell cycle progression and enhances apoptosis due to rapid accumulation of reactive oxygen species); malfunction (knockdown of the enzyme stops cell cycle progression and enhances apoptosis due to rapid accumulation of reactive oxygen species); physiological function (enzyme expression is necessary for cancer cells to grow in hypoxic conditions); physiological function (the enzyme is a key regulator of hypoxic adaptation in colorectal cancer cells); physiological function (the enzyme positively regulates the activity of the glycolytic pathway and the epithelial-mesenchymal transition and is necessary for cell cycle progression. It is implicated in colorectal cancer proliferation, sphere formation, therapeutic resistance and invasion)
Expression: up-regulated (enzyme expression is upregulated under hypoxic conditions); up-regulated (ALDOA expression is upregulated under hypoxic conditions)
Source tissue: colorectal cancer cell; DLD-1 cell; HCT-116 cell; HT-29 cell; KM12-SM cell; LoVo cell; SW-480 cell
Application: diagnostics (for patients with colorectal cancer mRNA expression is a significant prognostic factor for disease-free survival and for overall survival); medicine (the enzyme is a hypoxia-inducible prognostic factor for colorectal cancer)
Names used: aldoA; fructose-bisphosphate aldolase A

Heron, P.W.; Sygusch, J. Isomer activation controls stereospecificity of class I fructose-1,6-bisphosphate aldolases (2017), J. Biol. Chem., 292, 19849-19860 .
Organisms: Toxoplasma gondii
Protein: ald-1 (Q8I8I2)
Natural substrates and products: D-fructose 1,6-bisphosphate -> glycerone phosphate + D-glyceraldehyde 3-phosphate; D-fructose 1,6-bisphosphate <=> glycerone phosphate + D-glyceraldehyde 3-phosphate
Substrates and products: Glycerone phosphate + D-glyceraldehyde 3-phosphate -> D-Fructose 1,6-bisphosphate
Inhibitors (-): tagatose 1,6-bisphosphate (competitive inhibitor)
KM: 0.00405 mM for D-fructose 1,6-bisphosphate (pH 7.5, 25°C); 0.0045 mM for D-fructose 1,6-bisphosphate (at pH 7.5 and 25°C)
kcat: 7.09 s-1 for D-fructose 1,6-bisphosphate (pH 7.5, 25°C); 7.09 s-1 for D-fructose 1,6-bisphosphate (at pH 7.5 and 25°C)
Function: physiological function (glycolytic enzyme)
Subunits: homotetramer (x-ray crystallography)
Molecular weight: 160000 Da (gel filtration)
Crystal structure: crystals are grown at 20°C by hanging-drop vapor diffusion using a 1:1 mixture of protein/precipitant. The enzyme crystallizes with one tetrameric subunit in the asymmetric unit of space group P4(2)2(1)2, adopting the classic (alpha/beta)8-barrel fold; hanging drop vapor diffusion method, using 0.1 M sodium acetate, pH 5.5, 0.2 M lithium sulfate, 3.5% (w/v) PEG 8000, and 10% (w/v) PEG 1000
Cloning: expressed in Escherichia coli BL21-Star (DE3) cells; expression in Escherichia coli
Purification: HisTrap column chromatography and Superdex gel filtration
Names used: ALD; class I fructose-1,6-bisphosphate aldolase; FBP aldolase; fructose-1,6-bisphosphate aldolase

Han, X.; Zhu, X.; Hong, Z.; Wei, L.; Ren, Y.; Wan, F.; Zhu, S.; Peng, H.; Guo, L.; Rao, L.; Feng, L.; Wan, J. Structure-based rational design of novel inhibitors against fructose-1,6-bisphosphate aldolase from Candida albicans (2017), J. Chem. Inf. Model., 57, 1426-1438 .
Organisms: Candida albicans, Candida albicans ATCC MYA-2876
Protein: FBA1 (Q9URB4) [Candida albicans, Candida albicans ATCC MYA-2876]
Natural substrates and products: D-fructose 1,6-bisphosphate -> glycerone phosphate + D-glyceraldehyde 3-phosphate [Candida albicans, Candida albicans ATCC MYA-2876]
Metals and ions: Zn2+ (required) [Candida albicans]
Inhibitors (-): (1E)-1-benzylidene-2-(4-nitrophenyl)hydrazine (0.05 mM, 43% inhibition; 43% inhibition at 0.05 mM) [Candida albicans]; (1E)-1-[(4-chlorophenyl)methylidene]-2-(4-nitrophenyl)hydrazine (0.05 mM, 91% inhibition; 91% inhibition at 0.05 mM) [Candida albicans]; (1E)-1-[(4-fluorophenyl)methylidene]-2-(4-nitrophenyl)hydrazine (0.05 mM, 94% inhibition; 94% inhibition at 0.05 mM) [Candida albicans]; (1E)-1-[(4-methylphenyl)methylidene]-2-(4-nitrophenyl)hydrazine (0.05 mM, 80% inhibition; 80% inhibition at 0.05 mM) [Candida albicans]; (1E)-1-[([1,1'-biphenyl]-4-yl)methylidene]-2-(4-nitrophenyl)hydrazine (0.05 mM, 92% inhibition; 92% inhibition at 0.05 mM) [Candida albicans]; (1E)-1-[1-(4-bromophenyl)ethylidene]-2-(4-nitrophenyl)hydrazine (0.05 mM, 99% inhibition; 99% inhibition at 0.05 mM) [Candida albicans]; (1E)-1-[1-([1,1'-biphenyl]-4-yl)ethylidene]-2-(4-nitrophenyl)hydrazine (62% inhibition at 0.05 mM) [Candida albicans]; (1E)-1-[2-(4-nitrophenyl)hydrazinylidene]propan-2-one (0.05 mM, 6% inhibition; 6% inhibition at 0.05 mM) [Candida albicans]; (2E)-1-(4-nitrophenyl)-2-(1-phenylethylidene)hydrazine (0.05 mM, 62% inhibition) [Candida albicans]; (2E)-1-(4-nitrophenyl)-2-[(4-nitrophenyl)methylidene]hydrazine (0.05 mM, 100% inhibition; complete inhibition at 0.05 mM) [Candida albicans]; (2E)-1-(4-nitrophenyl)-2-[(5-nitrothiophen-2-yl)methylidene]hydrazine (0.05 mM, 97% inhibition; 97% inhibition at 0.05 mM) [Candida albicans]; (2E)-1-(4-nitrophenyl)-2-[[4-(trifluoromethyl)phenyl]methylidene]hydrazine (0.05 mM, 60% inhibition; 60% inhibition at 0.05 mM) [Candida albicans]; (2E)-2-[2-(2-hydroxy-4-nitrophenyl)hydrazinylidene]-3-oxobutanamide (94% inhibition at 0.05 mM) [Candida albicans]; (2E)-2-[2-(4-nitrophenyl)hydrazinylidene]-1-phenylethan-1-one (0.05 mM, 91% inhibition; 91% inhibition at 0.05 mM) [Candida albicans]; 1-(4-[(E)-[2-(4-nitrophenyl)hydrazinylidene]methyl]phenyl)-1H-1,2,4-triazole (0.05 mM, 83% inhibition; 83% inhibition at 0.05 mM) [Candida albicans]; 2-[2-(2,4-dioxopentan-3-ylidene)hydrazinyl]-5-nitrobenzoic acid (0.05 mM, 10% inhibition; 10% inhibition at 0.05 mM) [Candida albicans]; 2-[2-(2,4-dioxopentan-3-ylidene)hydrazinyl]benzonitrile (0.05 mM, 16% inhibition; 16% inhibition at 0.05 mM) [Candida albicans]; 3-(2-phenylhydrazinylidene)pentane-2,4-dione (0.05 mM, 10% inhibition; 10% inhibition at 0.05 mM) [Candida albicans]; 3-[2-(2,4-dinitrophenyl)hydrazinylidene]pentane-2,4-dione (0.05 mM, 1% inhibition; 1% inhibition at 0.05 mM) [Candida albicans]; 3-[2-(2-chloro-4-nitrophenyl)hydrazinylidene]pentane-2,4-dione (0.05 mM, 68% inhibition; 68% inhibition at 0.05 mM) [Candida albicans]; 3-[2-(2-fluorophenyl)hydrazinylidene]pentane-2,4-dione (0.05 mM, 3% inhibition; 3% inhibition at 0.05 mM) [Candida albicans]; 3-[2-(2-hydroxy-4-nitrophenyl)hydrazinylidene]pentane-2,4-dione (0.05 mM, 94% inhibition; 0.05 mM, 96% inhibition; 96% inhibition at 0.05 mM) [Candida albicans]; 3-[2-(2-hydroxy-5-nitrophenyl)hydrazinylidene]pentane-2,4-dione (0.05 mM, 14% inhibition; 14% inhibition at 0.05 mM) [Candida albicans]; 3-[2-(2-hydroxyphenyl)hydrazinylidene]pentane-2,4-dione (0.05 mM, 73% inhibition; 73% inhibition at 0.05 mM) [Candida albicans]; 3-[2-(2-methyl-4-nitrophenyl)hydrazinylidene]pentane-2,4-dione (0.05 mM, 65% inhibition; 65% inhibition at 0.05 mM) [Candida albicans]; 3-[2-(2-methylphenyl)hydrazinylidene]pentane-2,4-dione (0.05 mM, 9% inhibition; 9% inhibition at 0.05 mM) [Candida albicans]; 3-[2-(4-bromophenyl)hydrazinylidene]pentane-2,4-dione (0.05 mM, 27% inhibition; 27% inhibition at 0.05 mM) [Candida albicans]; 3-[2-(4-chlorophenyl)hydrazinylidene]pentane-2,4-dione (0.05 mM, 20% inhibition; 20% inhibition at 0.05 mM) [Candida albicans]; 3-[2-(4-fluorophenyl)hydrazinylidene]pentane-2,4-dione (0.05 mM, 7% inhibition; 7% inhibition at 0.05 mM) [Candida albicans]; 3-[2-(4-hydroxyphenyl)hydrazinylidene]pentane-2,4-dione (0.05 mM, 5% inhibition; 5% inhibition at 0.05 mM) [Candida albicans]; 3-[2-(4-nitrophenyl)hydrazinylidene]pentane-2,4-dione (0.05 mM, 92% inhibition; 92% inhibition at 0.05 mM) [Candida albicans]
Inhibitors (-): 4-nitro-N'-[(E)-(4-nitrophenyl)methylidene]benzohydrazide (0.05 mM, 59% inhibition; 59% inhibition at 0.05 mM) [Candida albicans]; 4-[(E)-[2-(4-nitrophenyl)hydrazinylidene]methyl]benzonitrile (0.05 mM, 100% inhibition; complete inhibition at 0.05 mM) [Candida albicans]; 4-[2-(2,4-dioxopentan-3-ylidene)hydrazinyl]benzene-1-sulfonic acid (0.05 mM, 14% inhibition; 14% inhibition at 0.05 mM) [Candida albicans]; 5-bromo-3-[(E)-[2-(4-nitrophenyl)hydrazinylidene]methyl]-1H-indole (0.05 mM, 97% inhibition; 97% inhibition at 0.05 mM) [Candida albicans]; N'-[(E)-(4-cyanophenyl)methylidene]-4-nitrobenzohydrazide (0.05 mM, 21% inhibition; 21% inhibition at 0.05 mM) [Candida albicans]
Ki: 0.0017 mM for (2E)-1-(4-nitrophenyl)-2-[(4-nitrophenyl)methylidene]hydrazine (at pH 7.4 and 30°C) [Candida albicans]; 0.0017 mM for (2E)-1-(4-nitrophenyl)-2-[(4-nitrophenyl)methylidene]hydrazine (pH and temperature not specified in the publication, wild-type enzyme) [Candida albicans]; 0.0031 mM for (2E)-1-(4-nitrophenyl)-2-[(4-nitrophenyl)methylidene]hydrazine (pH and temperature not specified in the publication, mutant enzyme D289A) [Candida albicans]; 0.0315 mM for (2E)-1-(4-nitrophenyl)-2-[(4-nitrophenyl)methylidene]hydrazine (pH and temperature not specified in the publication, mutant enzyme S62A) [Candida albicans]; 0.101 mM for (2E)-1-(4-nitrophenyl)-2-[(4-nitrophenyl)methylidene]hydrazine (pH and temperature not specified in the publication, mutant enzyme R332A) [Candida albicans]; 0.23 mM for (2E)-1-(4-nitrophenyl)-2-[(4-nitrophenyl)methylidene]hydrazine (pH and temperature not specified in the publication, mutant enzyme T290A) [Candida albicans]